CMTM5 (Homo sapiens): relations recorded in Comparative Toxicogenomics Database
Pathway Commons computed the links between genes from records about chemicals. Many just mean that two genes share a chemical or a treatment in the cited papers.

CMTM5 has its expression controlled by NOG [PMID 27188386]; PPARA [PMID 19710929].
CMTM5 is affected by benzo[a]pyrene [PMID 27901495]; bis(2-ethylhexyl) phthalate [PMID 31163220]; carbamazepine [PMID 25979313]; clothianidin [PMID 31626844]; dorsomorphin [PMID 27188386]; doxorubicin [PMID 29803840]; entinostat [PMID 27188386]; methylmercury chloride [PMID 28001369]; pentanal [PMID 26079696]; phenylmercury acetate [PMID 26272509, 27188386]; pirinixic acid [PMID 19710929]; triclosan [PMID 30510588]; valproic acid [PMID 24383497, 24935251, 26272509, 27188386, 28001369].